Necroptosis: A Pathogenic Negotiator in Human Diseases
Necroptosis: A Pathogenic Negotiator in Human Diseases. Hitesh Singh Chaouhan, et al. Int J Mol Sci. 2022 Nov;23(21):12714. PMC9655262, F4

Potential role of necroptosis in human pathological diseases. The necroptosis pathway and its regulatory proteins (RIPK1/-3/MLKL) have been involved in numerous clinical diseases such as cancer, cardiovascular, lung, renal, hepatic, neurodegenerative, and inflammatory diseases. RIPK1, RIPK3, and MLKL-dependent necroptotic cell death have been observed in diseases such as acute kidney and liver injury, autoimmune disease, and cancer. In chronic kidney and lung injury and cardiovascular diseases, RIPK3/MLKL-dependent, but RIPK1-independent, phenotypes have been observed. Furthermore, RIPK1-mediated necroinflammation, independent of necroptosis, has been implicated in neurodegenerative, kidney, renal, sepsis, and autoimmune diseases.

Automatic matches of the figure's words to Homo sapiens gene names (unchecked): RIPK1, RIPK3, MLKL
Automatic matches of the figure's words to Mus musculus gene names (unchecked): Ripk1, Ripk3, Mlkl
